Selenocysteinyl-tRNA(Sec) biosynthesis in Staphylococcus aureus (strain MRSA252)

Class: Aminoacyl-tRNA biosynthesis

Sub-pathway: L-seryl-tRNA(Sec) from L-serine and tRNA(Sec)
Step 1 of 1: Serine--tRNA ligase, gene serS (SAR0009), UniProt Q6GKT6, EC 6.1.1.11
  tRNA(Ser) + L-serine + ATP = L-seryl-tRNA(Ser) + AMP + diphosphate + H(+) [RHEA:12292]
  tRNA(Sec) + L-serine + ATP = L-seryl-tRNA(Sec) + AMP + diphosphate + H(+) [RHEA:42580]
  Location: Cytoplasm
  Function: Catalyzes the attachment of serine to tRNA(Ser). Is also able to aminoacylate tRNA(Sec) with serine, to form the misacylated tRNA L-seryl-tRNA(Sec), which will be further converted into selenocysteinyl-tRNA(Sec).
  Evidence for the pathway: by sequence model
